# PIK3R1 (phosphoinositide-3-kinase regulatory subunit 1)

Organism: Homo sapiens
Source: PhosphoSitePlus regulatory sites

Modified sites with a known effect (8):
- S83 phosphorylation: YIGRKKIsPPTPKPR | function: protein degradation; molecular association, regulation; intracellular localization; phosphorylation | process: carcinogenesis, induced; cell growth, induced; apoptosis, inhibited; signaling pathway regulation | protein binding: 14-3-3 zeta (induced) | note: induces phosphorylation of Akt and degradation of p53, regulates PI3k/Akt pathway | PMID 21743495
- S154 phosphorylation: STLYRTQsSSNLAEL | domain RhoGAP | function: activity, induced; molecular association, regulation; intracellular localization | process: cell motility, inhibited | protein binding: PTEN (induced) | note: neutrophil migration regulation | PMID 23129748
- K245 ubiquitylation: LTLQYLLkHFFKLSQ | function: protein degradation; molecular association, regulation; ubiquitination | process: autophagy, induced; cell growth, induced | protein binding: NLRP6 (induced) | PMID 37770465
- K256 ubiquitylation: KLSQTSSkNLLNARV | function: protein degradation; ubiquitination | process: autophagy, induced | PMID 37770465
- K459 sumoylation: YNTQFQEkSREYDRL | domain PI3K_P85_iSH2 | process: carcinogenesis, induced; cell motility, induced | note: mutant induces phosphorylation and increases cell motility | PMID 26411363
- Y528 phosphorylation: IQRIMHNyDKLKSRI | domain PI3K_P85_iSH2 | function: molecular association, regulation; enzymatic activity, induced | process: cell motility, altered | protein binding: SHP-2 (induced); IRS1 (induced) | PMID 16306077
- Y556 phosphorylation: LKKQAAEyREIDKRM | domain PI3K_P85_iSH2 | function: molecular association, regulation; enzymatic activity, induced | process: cell motility, altered | protein binding: SHP-2 (induced); IRS1 (induced) | PMID 16306077
- S608 phosphorylation: ENTEDQYsLVEDDED | function: activity, induced | PMID 14729945

Protein type: KINASE; Kinase, lipid; Motility/polarity/chemotaxis
UniProt: P27986
